Relations of Homo sapiens NAA20 in HumanCyc, through Pathway Commons
Pathway Commons derived these pairs by rule from the database's reactions. Any PMIDs belong to those reactions, and may not test the pair.

NAA20 catalyses a step that follows the step catalysed by ABHD14B [PMID 18570629, 31478652]; ACAA1 [PMID 6766863, 11330072, 18570629]; ACAA2 [PMID 18371312, 18570629]; ACAT1 [PMID 5725512, 17371050, 18570629]; ACAT2 [PMID 15733928, 18570629]; ACLY [PMID 18570629, 22718913]; ACSS1 [PMID 18570629]; ACSS2 [PMID 10843999, 18570629]; ACSS3 [PMID 18570629]; ALDH1B1 [PMID 18570629]; ALDH3A1 [PMID 18570629]; ALDH3B1 [PMID 18570629]; ALDH3B2 [PMID 18570629]; ALDH6A1 [PMID 1527093, 18570629]; HADHB [PMID 18570629]; HMGCL [PMID 8027038, 18570629]; HMGCLL1 [PMID 18570629, 22865860]; MLYCD [PMID 10455107, 18570629]; SCP2 [PMID 10706581, 18570629].
NAA20 catalyses a step that precedes the step catalysed by AACS [PMID 18570629]; ABHD14B [PMID 18570629, 31478652]; ACAA1 [PMID 6766863, 11330072, 18570629]; ACAA2 [PMID 18371312, 18570629]; ACAT1 [PMID 5725512, 17371050, 18570629]; ACAT2 [PMID 15733928, 18570629]; ACLY [PMID 18570629, 22718913]; ACSBG1 [PMID 18570629]; ACSBG2 [PMID 18570629]; ACSF3 [PMID 18570629, 21846720]; ACSL1 [PMID 10548543, 18570629]; ACSL3 [PMID 18570629]; ACSL6 [PMID 15655248, 18570629]; ACSM1 [PMID 10434065, 11470804, 18570629]; ACSM3 [PMID 18570629]; ACSM4 [PMID 18570629]; ACSM5 [PMID 18570629]; ACSM6 [PMID 18570629]; ACSS1 [PMID 18570629]; ACSS2 [PMID 10843999, 18570629]; ACSS3 [PMID 18570629]; ALDH1B1 [PMID 18570629]; ALDH3A1 [PMID 18570629]; ALDH3B1 [PMID 18570629]; ALDH3B2 [PMID 18570629].
NAA20 catalyses a step that precedes the step catalysed by ALDH6A1 [PMID 1527093, 10947204, 18570629]; BCKDHA [PMID 2365818, 3718468, 9621512, 18570629]; BCKDHB [PMID 2365818, 3718468, 9621512, 18570629]; CPT1A [PMID 9691089, 18570629]; CPT1B [PMID 9344464, 18570629]; CPT1C [PMID 18570629]; CPT2 [PMID 1528846, 18570629]; DBT [PMID 2365818, 3718468, 9621512, 18570629]; DHTKD1 [PMID 18570629, 23141293]; DLD [PMID 2365818, 3718468, 9621512, 18570629]; HADHB [PMID 7639525, 18570629]; SCP2 [PMID 10706581, 18570629]; SLC27A2 [PMID 10198260, 18570629, 21683154]; SLC27A4 [PMID 15653672, 18570629]; SLC27A5 [PMID 18570629].